a 5,6-dihydrouridine in RNA (cpd43224) in ModelSEED biochemistry

Consumed in:
- NAD + a 5,6-dihydrouridine in RNA <=> NADH + H+ + a uridine in RNA (rxn56797)
- NADP + a 5,6-dihydrouridine in RNA <=> NADPH + H+ + a uridine in RNA (rxn56798)